Organism: Pseudomonas aeruginosa PAO1
Location: Cytoplasmic Membrane
General function: oxidation-reduction process, aerobic respiration
Specific function: iron ion binding, heme binding, electron carrier activity, cytochrome-c oxidase activity

## Reactions
2 nitric oxide[out] + 2 a reduced c-type cytochrome[out] + 2 H+[out] => nitrous oxide[out] + 2 an oxidized c-type cytochrome[out] + H2O[out]
an oxidized c-type cytochrome[out] + e-[membrane] => a reduced c-type cytochrome[out]
2 nitric oxide[out] + 2 H+[out] + 2 e-[membrane] => nitrous oxide[out] + H2O[out]
Nitric oxide + Menaquinols => Nitrous oxide + Menaquinones + Water

## Gene Ontology
Component: integral component of membrane
Function: iron ion binding; heme binding; electron carrier activity; cytochrome-c oxidase activity
Process: oxidation-reduction process; aerobic respiration

Protein: nitric-oxide reductase subunit B cytochrome B subunit of nitric oxide reductase (norB, PA0524)